Nostoxanthin
KEGG compound C16284

Properties
- Formula: C40H56O4
- Exact mass: 600.4179
- Mol weight: 600.87

Reactions
- Caloxanthin <=> Nostoxanthin (R07842)

Pathways
- Carotenoid biosynthesis (map00906)

Classification
- Lipids > PR  Prenol lipids > PR01 Isoprenoids > PR0107 C40 isoprenoids (tetraterpenes)

Cross-references
- PubChem: 47205592
- LIPIDMAPS: LMPR01070104
- KNApSAcK: C00022921
- NIKKAJI: J69.977B
